MNXR104450: Sphingomyelin phosphodiesterase 3, neutral membrane (neutral sphingomyelinase II)

Reaction: Sphingomyelin betaine + H2O = phosphocholine + N-acylsphingosine
Not balanced or not checked.
Compounds:
- Sphingomyelin betaine (MNXM162558; biggM:sphmyln_cho)
- H2O (WATER; mnx:WATER), H2O, charge 0, SMILES [H]O[H]
- phosphocholine (MNXM229; chebi:295975), C5H13NO4P, charge -1, SMILES C[N+](C)(C)CCOP(=O)([O-])[O-]
- N-acylsphingosine (MNXM726199; biggM:crm_cho), C19H36NO3*, charge 0, SMILES [*]C(=O)N[C@@H](CO)[C@H](O)/C=C/CCCCCCCCCCCCC

The same reaction in each source database:
- BiGG SMPD3g_cho (Sphingomyelin phosphodiesterase 3, neutral membrane (neutral sphingomyelinase II)): H+ + Choline phosphate C5H13NO4P + N-acylsphingosine = H2O H2O + Sphingomyelin betaine
- BiGG SMPD3l_cho (Sphingomyelin phosphodiesterase 3, neutral membrane (neutral sphingomyelinase II)): Choline phosphate C5H13NO4P + H+ + N-acylsphingosine = H2O H2O + Sphingomyelin betaine
- BiGG SMPDE (Sphingomyelin phosphodiesterase): H+ + Choline phosphate C5H13NO4P + N-acylsphingosine = H2O H2O + Sphingomyelin betaine
- BiGG SMPDEe (Sphingomyelin phosphodiesterase): H+ + Choline phosphate C5H13NO4P + N-acylsphingosine = H2O H2O + Sphingomyelin betaine
